Organism: Homo sapiens
Source: CollecTRI2
Regulator class: candidate transcription cofactor
Content: signed links from curated resources and from text mining of abstracts (ExTRI2); counts in brackets are statements of an increase or a decrease

Activated targets (2):
- MYOG (myogenin): ExTRI2 (2 up, 0 down); PMID 18851836
- SPTA1 (spectrin alpha, erythrocytic 1): ExTRI2; PMID 23935956

Repressed targets (1):
- TP53 (tumor protein p53): ExTRI2; PMID 18549481

Targets with no sign in the literature, given a positive sign by the database's default rules (1):
- MYOD1 (myogenic differentiation 1): ExTRI2; PMID 21357673

Regulator: TAF3 (TATA-box binding protein associated factor 3)
